Cargo concentration in the ER

Organism: Homo sapiens
Source: Reactome R-HSA-5694530

Parent pathway: ER to Golgi Anterograde Transport

Computational analysis suggests that ~25% of the proteome may be exported from the ER in human cells (Kanapin et al, 2003). These cargo need to be recognized and concentrated into COPII vesicles, which range in size from 60-90 nm, and which move cargo from the ER to the ERGIC in mammalian cells (reviewed in Lord et al, 2013; Szul and Sztul, 2011). Recognition of transmembrane cargo is mediated by interaction with one of the 4 isoforms of SEC24, a component of the inner COPII coat (Miller et al, 2002; Miller et al, 2003; Mossessova et al, 2003; Mancias and Goldberg, 2008). Soluble cargo in the ER lumen is concentrated into COPII vesicles through interaction with a receptor of the ERGIC-53 family, the p24 family or the ERV family. Each of these families of transmembrane receptors interact with cargo through their lumenal domains and with components of the COPII coat with their cytoplasmic domains and are packaged into the COPII vesicle along with the cargo. The receptors are subsequently recycled to the ER in COPI vesicles through retrograde traffic (reviewed in Dancourt and Barlowe, 2010). Packaging of large cargo such as fibrillar collagen depends on the transmembrane accessory factors MIA3 (also known as TANGO1) and CTAGE5. Like the ERGIC, p24 and ERV cargo receptors, MIA3 and MIA2 (also known as CTAGE5) interact both with the collagen cargo and with components of the COPII coat. Unlike the other cargo receptors, however, MIA3 and MIA2 are not loaded into the vesicle but remain in the ER membrane (reviewed in Malhotra and Erlmann, 2011; Malhotra et al, 2015).
PMID: 12941277, 20533886, 18843296, 12941276, 12819131, 22013193, 23378591, 12426382, 25619253, 21878990

Steps (the source gives no order; links and order are inferred where one step's product is used by another):

Step 1: MIA3 binds procollagen VII
Procollagen VII trimers, which are too large for standard COPII vesicles, are packaged into larger transport vesicles through interaction with the transmembrane accessory proteins MIA3 (also known as TANGO1) and MIA2 (also known as CTAGE5). MIA3 interacts with collagen through its lumenal SH3 domain and interacts with SEC23 and SEC24 through the proline rich domain (Saito et al, 2009; reviewed in Malhotra and Erlmann, 2011; Malhotra et al, 2015).
Inputs: MIA3 [endoplasmic reticulum membrane] + Procollagen type VII [endoplasmic reticulum lumen]
Outputs: Procollagen type VII:MIA3 [endoplasmic reticulum membrane]
Where:
  Procollagen type VII = complex of 3 Alpha-1(VII) chains
  Alpha-1(VII) chains = any of 3x4Hyp-3Hyp-GalHyl-COL7A1, 3x4Hyp-3Hyp-5Hyl-COL7A1, 3x4Hyp-3Hyp-GlcGalHyl-COL7A1, 3x4Hyp-3Hyp-COL7A1, 3x4Hyp-GalHyl-COL7A1, 3x4Hyp-5Hyl-COL7A1, 3x4Hyp-GlcGalHyl-COL7A1, 3x4Hyp-COL7A1, GalHyl-COL7A1, 5Hyl-COL7A1, COL7A1, GlcGalHyl-COL7A1
  3x4Hyp-3Hyp-GalHyl-COL7A1: with 3 x (2S,4R)-4-hydroxyproline, (2S,3S)-3-hydroxyproline, O5-galactosyl-L-hydroxylysine
  3x4Hyp-3Hyp-5Hyl-COL7A1: with 3 x (2S,4R)-4-hydroxyproline, (2S,3S)-3-hydroxyproline, (2S,5R)-5-hydroxylysine
  3x4Hyp-3Hyp-GlcGalHyl-COL7A1: with 3 x (2S,4R)-4-hydroxyproline, (2S,3S)-3-hydroxyproline, O5-glucosylgalactosyl-L-hydroxylysine
  3x4Hyp-3Hyp-COL7A1: with 3 x (2S,4R)-4-hydroxyproline, (2S,3S)-3-hydroxyproline
  3x4Hyp-GalHyl-COL7A1: with 3 x (2S,4R)-4-hydroxyproline, O5-galactosyl-L-hydroxylysine
  3x4Hyp-5Hyl-COL7A1: with 3 x (2S,4R)-4-hydroxyproline, (2S,5R)-5-hydroxylysine
  3x4Hyp-GlcGalHyl-COL7A1: with 3 x (2S,4R)-4-hydroxyproline, O5-glucosylgalactosyl-L-hydroxylysine
  3x4Hyp-COL7A1: with 3 x (2S,4R)-4-hydroxyproline
  GalHyl-COL7A1: with O5-galactosyl-L-hydroxylysine
  5Hyl-COL7A1: with (2S,5R)-5-hydroxylysine
  GlcGalHyl-COL7A1: with O5-glucosylgalactosyl-L-hydroxylysine
  Procollagen type VII:MIA3 = complex of MIA3, Procollagen type VII
PMID: 19269366, 25619253, 21878990
Leads to: step 2

Step 2: MIA2 and MIA3 load procollagen VII into COPII vesicles
MIA2 (also known as CTAGE5) and MIA3 form heterodimers through their second coiled coil domains and interact with inner coat proteins SEC24C and SEC23A through their proline-rich domains. In this way, the MIA3 and MIA2 concentrate procollagen VII at ER exit sites (Saito et al, 2011; reviewed in Malhotra and Erlmann, 2011; Malhotra et al, 2015).
Inputs: MIA2:PREB [endoplasmic reticulum membrane] + SEC24C [cytosol] + Procollagen type VII:MIA3 [endoplasmic reticulum membrane] + SEC23A [cytosol]
Outputs: procollagen VII:MIA3:MIA2:PREB:SEC23A:SEC24C [endoplasmic reticulum membrane]
Where:
  MIA2:PREB = complex of PREB, MIA2
  procollagen VII:MIA3:MIA2:PREB:SEC23A:SEC24C = complex of MIA2:PREB, SEC24C, SEC23A, Procollagen type VII:MIA3
PMID: 21525241, 25619253, 21878990
Leads to: step 3

Step 3: MIA2 and MIA3 dissociate from procollagen VII vesicle
Unlike other cargo receptors, MIA2 (also known as CTAGE5) and MIA3 are not packaged into COPII vesicles but remain behind in the ER membrane. Dissociation of MIA3 from procollagen and from inner coat proteins SEC23 and SEC24 is thought to trigger recruitment of the outer coat proteins SEC13/31, allowing COPII coat maturation (Saito et al, 2009; Saito et al, 2011; reviewed in Malhotra and Erlmann, 2011; Malhotra et al, 2015).
Inputs: procollagen VII:MIA3:MIA2:PREB:SEC23A:SEC24C
Outputs: MIA2:MIA3 + procollagen VII:SEC24C:SEC23A + PREB
Location: endoplasmic reticulum membrane
Where:
  MIA2:MIA3 = complex of MIA3, MIA2
  procollagen VII:SEC24C:SEC23A = complex of SEC24C, SEC23A, nascent procollagen VII vesicle, Procollagen type VII
PMID: 21525241, 19269366, 25619253, 21878990
Leads to: step 4

Step 4: MIA2 binds PREB
MIA2 (also known as CTAGE5), a transmembrane ER protein with roles in collagen secretion, recruits the SAR1 GEF PREB (also known as SEC12) to ER exit sites (Saito et al, 2014).
Inputs: PREB + MIA2
Outputs: MIA2:PREB
Location: endoplasmic reticulum membrane
PMID: 25202031
Leads to: step 2

Step 5: SEC4C,D bind GOSR2 and STX5
SEC24 isoforms C and D are required in conjunction with SEC23A for packaging the t-SNARES STX5 and GOSR2 into COPII vesicles for transport to the Golgi (Mancias and Goldberg, 2008).
Inputs: GOSR2,STX5 [endoplasmic reticulum membrane] + SEC23A [cytosol] + SEC24C,D [cytosol]
Outputs: SEC23A:SEC24C,D:GOSR2,STX5 [endoplasmic reticulum membrane]
Where:
  GOSR2,STX5 = any of GOSR2, STX5
  SEC24C,D = any of SEC24C, SEC24D
  SEC23A:SEC24C,D:GOSR2,STX5 = complex of GOSR2,STX5, SEC23A, SEC24C,D
PMID: 18843296

Step 6: CNIH2,3 bind GRIA1
CNIH2 and 3 are members of the ERV14 family of transmembrane proteins with a role in chaperoning cargo out of the ER (reviewed in Dancourt and Barlowe, 2010). CNIH2 and 3 bind to components of the AMPA-type glutamate receptor complex, including GRIA1 in the ER and facilitate their trafficking to the plasma membrane. CNIH2 and 3 may play additional roles at the cell surface modulating the function of the channels (Shi et al, 2010; Schwenk et al, 2009).
Inputs: GRIA1 + CNIH2,3
Outputs: CNIH2,3:GRIA1
Location: endoplasmic reticulum membrane
Where:
  CNIH2,3 = any of CNIH2, CNIH3
  CNIH2,3:GRIA1 = complex of GRIA1, CNIH2,3
PMID: 20533886, 20805473, 19265014

Step 7: CNIH1 binds TFGA and AREG precursors
CNIH1, also known as ERV14, is a member of the ERV family of proteins that act as cargo receptors for ER-to-ERGIC trafficking (reviewed in Dancourt and Barlowe, 2010). CNIH1 preferentially interacts with transmembrane proteins like the precursor forms of TFGA and AREG, and mediates their packaging into COPII vesicles by interacting with components of the COPII coat (Castro et al, 2007).
Inputs: CNIH1 + TFGA, AREG precursors
Outputs: CNIH1:TFGA,AREG precursors
Location: endoplasmic reticulum membrane
Where:
  TFGA, AREG precursors = any of SDGF (AREG), TGFA(24-160)
  CNIH1:TFGA,AREG precursors = complex of CNIH1, TFGA, AREG precursors
PMID: 20533886, 17607000

Step 8: TMED2:TMED10 tetramer binds GPI anchored proteins
TMED2 and TMED10 are members of the p24 family of proteins that bind GPI anchored proteins in the ER and mediate their incorporation into COPII vesicles (Bonnon et al, 2010; reviewed in Strating et al, 2009). p24 proteins function as heteromeric complexes and interact with components of the COPII coat (Jenne et al, 2002; Dominguez et al, 1998; reviewed in Strating et al, 2009). In complex with LMAN1 and SURF4, they also play a role in maintaining the structure of the ERGIC (Mitrovic et al, 2008).
Inputs: GPI-CD59, GPI-FOLR1 + TMED2:TMED10 tetramer
Outputs: TMED2:TMED10 tetramer:GPI-CD59, GPI-FOLR1
Location: endoplasmic reticulum membrane
Where:
  GPI-CD59, GPI-FOLR1 = any of GPI-FOLR1, GPI-CD59
  GPI-FOLR1: with L-serine amide at 201
  GPI-CD59: with L-asparagine amide at 102
  TMED2:TMED10 tetramer = complex of 2 TMED2, 2 TMED10
  TMED2:TMED10 tetramer:GPI-CD59, GPI-FOLR1 = complex of GPI-CD59, GPI-FOLR1, TMED2:TMED10 tetramer
PMID: 20427317, 12237308, 18287528, 9472029, 19566487

Step 9: Inner coat assembly and cargo binding
SAR1:GTP recruits the cytoplasmic SEC23:SEC24 complex. SEC24, and to a lesser extent SEC23, also mediate interaction with COPII cargo, concentrating it into the emerging vesicle. Transmembrane cargo may interact directly with the inner coat proteins, often in an isoform specific manner; alternately, some transmembrane proteins and all soluble cargo interact first with a cargo receptor of the p24, LMAN or ERV families.
Inputs: SEC23:SEC24 [cytosol] + COPII cargo:receptors [endoplasmic reticulum membrane] + SAR1B:GTP [endoplasmic reticulum membrane]
Outputs: COPII cargo receptors:SAR1B:GTP:SEC23:SEC24 [endoplasmic reticulum membrane]
Where:
  SEC23:SEC24 = complex of SEC24, SEC23A
  SEC24 = any of SEC24A, SEC24B, SEC24C, SEC24D
  COPII cargo:receptors = any of SEC23A:SEC24C,D:GOSR2,STX5, procollagen VII:SEC24C:SEC23A, LMAN1:MCFD2:glycosylated FV, FVIII precursor, CNIH1:TFGA,AREG precursors, CNIH2,3:GRIA1, TMED2:TMED10 tetramer:GPI-CD59, GPI-FOLR1, LMAN receptor:glycosylated cargo
  LMAN1:MCFD2:glycosylated FV, FVIII precursor = complex of hexameric LMAN1:MCFD2, glycosylated FV, FVIII precursor
  hexameric LMAN1:MCFD2 = complex of 6 MCFD2, 6 LMAN1
  glycosylated FV, FVIII precursor = any of Factor V precursor (F5), F8 precursor
  LMAN receptor:glycosylated cargo = complex of glycosylated LMAN cargo, LMAN family receptors
  glycosylated LMAN cargo = any of (Glc)3(GlcNAc)2(Man)9-CTSC, (Glc)3(GlcNAc)2(Man)9-CTSZ, (Glc)3(GlcNAc)2(Man)9-SERPINA1, Glycoproteins with Man8 N-glycans
  (Glc)3(GlcNAc)2(Man)9-CTSC: with N4-(N-acetylamino)glucosyl-L-asparagine
  (Glc)3(GlcNAc)2(Man)9-CTSZ: with N4-(N-acetylamino)glucosyl-L-asparagine
  (Glc)3(GlcNAc)2(Man)9-SERPINA1: with N4-(N-acetylamino)glucosyl-L-asparagine
  Glycoproteins with Man8 N-glycans = any of protein:(GlcNAc)2 (Man)8a, protein:(GlcNAc)2 (Man)8b, protein:(GlcNAc)2 (Man)8c
  protein:(GlcNAc)2 (Man)8a = complex of (GlcNAc)2 (Man)8a, protein
  (GlcNAc)2 (Man)8a = N(4)-{alpha-D-Man-(1->2)-alpha-D-Man-(1->3)-[alpha-D-Man-(1->2)-alpha-D-Man-(1->3)-[alpha-D-Man-(1->2)-alpha-D-Man-(1->6)]-alpha-D-Man-(1->6)]-beta-D-Man-(1->4)-beta-D-GlcNAc-(1->4)-beta-D-GlcNAc}-Asn residue
  protein:(GlcNAc)2 (Man)8b = complex of (GlcNAc)2 (Man)8b, protein
  (GlcNAc)2 (Man)8b = N(4)-{alpha-D-Manp-(1->2)-alpha-D-Manp-(1->2)-alpha-D-Manp-(1->3)-[alpha-D-Manp-(1->3)-[alpha-D-Manp-(1->2)-alpha-D-Manp-(1->6)]-alpha-D-Manp-(1->6)]-beta-D-Manp-(1->4)-beta-D-GlcpNAc-(1->4)-beta-D-GlcpNAc}-Asn residue
  protein:(GlcNAc)2 (Man)8c = complex of protein, (GlcNAc)2 (Man)8c
  (GlcNAc)2 (Man)8c = N(4)-{alpha-D-Man-(1->2)-alpha-D-Man-(1->2)-alpha-D-Man-(1->3)-[alpha-D-Man-(1->6)-[alpha-D-Man-(1->2)-alpha-D-Man-(1->3)]-alpha-D-Man-(1->6)]-beta-D-Man-(1->4)-beta-D-GlcNAc-(1->4)-beta-D-GlcNAc}-Asn residue
  LMAN family receptors = any of LMAN1 hexamer, LMAN2, LMAN2L, LMAN1L
  LMAN1 hexamer = complex of 6 LMAN1
  SAR1B:GTP = complex of GTP, SAR1B
  COPII cargo receptors:SAR1B:GTP:SEC23:SEC24 = complex of COPII cargo:receptors, SEC23:SEC24, SAR1B:GTP
PMID: 10825291, 10982397
Follows, from another pathway: SAR1 Activation And Membrane Binding (in COPII-mediated vesicle transport)
Leads on, in another pathway, to: Loss of SAR1B GTPase (in COPII-mediated vesicle transport); SEC16 complex binds SAR1B:GTP:SEC23:SEC24 (in COPII-mediated vesicle transport)

Step 10: SEC24A,B:SEC23A bind SEC22B
Of the four human SEC24 isoforms, SEC24A and B are required for packaging the v-SNARE SEC22 into COPII vesicles. Recognition of the ER packaging epitope on SEC22 also depends on SEC23A (Mancias and Goldberg, 2007).
Inputs: SEC22B [endoplasmic reticulum membrane] + SEC24A,SEC24B [cytosol] + SEC23A [cytosol]
Outputs: SEC24A,B:SEC23A:SEC22B [endoplasmic reticulum membrane]
Where:
  SEC24A,SEC24B = any of SEC24A, SEC24B
  SEC24A,B:SEC23A:SEC22B = complex of SEC22B, SEC23A, SEC24A,SEC24B
PMID: 17499046

Step 11: LMAN family proteins bind glycosylated cargo
LMAN1, also known as ERGIC-53, is a transmembrane receptor that binds to high-mannose containing soluble glycoproteins in the ER and helps package them into COPII vesicles for trafficking to the ERGIC and Golgi. Identified cargo include SERPINA (alpha1-antitrypsin) and the cathepsins CTSC and CTSZ, among others (Nyefeler et al, 2008; Appenzeller et al, 1999; reviewed in Hauri et al, 2000; Szul and Sztul, 2011). LMAN1 itself is concentrated into COPII vesicles through interaction with components of the COPII coat (Kappeler et al, 1997; reviewed in Dancourt and Barlowe, 2010). Other LMAN family proteins, which include LMANL1, LMAN2 and LMAN2L, also bind glycosylated ER cargo proteins, although the lectin specificities vary (Kamiya et al, 2005; Kamiya et al, 2007; Reiterer et al, 2010; reviewed in Dancourt and Barlowe, 2010).
Inputs: glycosylated LMAN cargo [endoplasmic reticulum lumen] + LMAN family receptors [endoplasmic reticulum membrane]
Outputs: LMAN receptor:glycosylated cargo [endoplasmic reticulum membrane]
PMID: 18283111, 20533886, 16129679, 9395526, 22013193, 18025080, 10559958, 20477988, 10652252

Step 12: Hexameric LMAN1:MCFD2 bind glycosylated Factor V and VIII precursors
Secretion of the clotting factor precursors Factor V and Factor VIII from the ER depends on interaction with a Ca2+-dependent receptor complex of LMAN1 and its soluble interaction partner MCFD2 (Nyfeler et al, 2006; reviewed in Zheng and Zhang, 2013; Dancourt and Barlowe, 2010).
Inputs: hexameric LMAN1:MCFD2 [endoplasmic reticulum membrane] + glycosylated FV, FVIII precursor [endoplasmic reticulum lumen]
Outputs: LMAN1:MCFD2:glycosylated FV, FVIII precursor [endoplasmic reticulum membrane]
PMID: 20533886, 17010120, 23852824

Participating genes (33): AREG, CD59, CNIH1, CNIH2, CNIH3, COL7A1, CTSC, CTSZ, F5, F8, FOLR1, GOSR2, GRIA1, LMAN1, LMAN1L, LMAN2, LMAN2L, MCFD2, MIA2, MIA3, PREB, SAR1B, SEC22B, SEC23A, SEC24A, SEC24B, SEC24C, SEC24D, SERPINA1, STX5, TGFA, TMED10, TMED2